# OCC1
Organism: Homo sapiens
Identifier: Q8TAD7
Protein name: Overexpressed in colon carcinoma 1 protein

Regulation collected from pathway and interaction resources:
AR (Androgen receptor) regulates transcription of OCC1 [HTRIdb; PMID 20610535]

Intercellular roles and location: intracellular